quinalphos
Mus musculus, Comparative Toxicogenomics Database, MeSH C009145

Quinalphos results in decreased expression of mRNA:
- Cyp26b1, Hsd3b3, Star (PMID 24581381)

Quinalphos results in decreased activity of protein:
- Cat (PMID 24581381)

Quinalphos results in increased expression of mRNA:
- Cyp19a1 (PMID 34014595)

Quinalphos results in decreased expression of protein:
- Star (PMID 24581381)

Interactions in context:
- quinalphos binds to and results in increased activity of AHR protein (PMID 18835618)
- Plant Extracts inhibits the reaction [quinalphos results in decreased activity of CAT protein] (PMID 24581381)
- Plant Extracts inhibits the reaction [quinalphos results in decreased expression of CYP26B1 mRNA] (PMID 24581381)
- Plant Extracts inhibits the reaction [quinalphos results in decreased expression of HSD3B3 mRNA] (PMID 24581381)
- quinalphos binds to and results in increased activity of NR1I2 protein (PMID 21115097)
- Plant Extracts inhibits the reaction [quinalphos results in decreased expression of STAR mRNA] (PMID 24581381)
- Plant Extracts inhibits the reaction [quinalphos results in decreased expression of STAR protein] (PMID 24581381)

Effects on cell and tissue processes:
- quinalphos results in increased apoptotic process, in Blastocyst (PMID 34014595)
- quinalphos results in decreased blastocyst development, in Blastocyst (PMID 34014595)
- quinalphos results in increased cellular response to DNA damage stimulus, in Spermatocytes (PMID 34014595)
- Plant Extracts inhibits the reaction [quinalphos results in decreased cholesterol biosynthetic process], in Testis (PMID 24581381)
- Plant Extracts inhibits the reaction [quinalphos results in increased cholesterol biosynthetic process], in Serum (PMID 24581381)
- quinalphos results in decreased cholesterol biosynthetic process, in Testis (PMID 24581381)
- quinalphos results in increased cholesterol biosynthetic process, in Serum (PMID 24581381)
- Plant Extracts inhibits the reaction [quinalphos results in decreased glutathione peroxidase activity], in Serum (PMID 24581381)
- quinalphos results in decreased glutathione peroxidase activity, in Serum (PMID 24581381)
- Plant Extracts inhibits the reaction [quinalphos results in increased lactate dehydrogenase activity], in Serum (PMID 24581381)
- quinalphos results in increased lactate dehydrogenase activity, in Serum (PMID 24581381)
- quinalphos results in decreased L-ascorbic acid biosynthetic process, in Serum (PMID 24581381)
- Plant Extracts inhibits the reaction [quinalphos results in increased lipid catabolic process], in Testis (PMID 24581381)
- quinalphos affects lipid catabolic process, in Testis (PMID 34014595)
- [quinalphos affects lipid catabolic process] which results in increased abundance of Malondialdehyde, in Testis (PMID 34014595)
- quinalphos results in increased lipid catabolic process, in Testis (PMID 24581381)
- quinalphos affects spermatogenesis, in Sperm Head (PMID 34014595)
- [quinalphos affects spermatogenesis] which affects sperm head, in Sperm Head (PMID 34014595)
- quinalphos results in decreased sperm motility, in Spermatozoa (PMID 34014595)
- Plant Extracts inhibits the reaction [quinalphos results in decreased superoxide dismutase activity], in Serum (PMID 24581381)
- quinalphos results in decreased superoxide dismutase activity, in Serum (PMID 24581381)
- Plant Extracts inhibits the reaction [quinalphos results in decreased testosterone biosynthetic process], in Serum (PMID 24581381)
- quinalphos results in decreased testosterone biosynthetic process, in Serum (PMID 24581381)
